Curated chemical-gene interactions, Comparative Toxicogenomics Database
Organism: Homo sapiens

The compound results in decreased expression of mRNA:
- BCL2 (PMID 11876963)
- HIF1A (PMID 39241941)

The compound affects the phosphorylation of protein:
- MAPK1, MAPK3 (PMID 16252257)

The compound results in decreased expression of protein:
- HIF1A (PMID 39241941)

The compound results in increased expression of mRNA:
- SIRT4 (PMID 39241941)

The compound results in increased expression of protein:
- SIRT4 (PMID 39241941)

The compound results in increased activity of protein:
- TRPA1 (PMID 29198882)

Interactions in context:
- IL2 protein affects the reaction [the compound affects the phosphorylation of MAPK1 protein] (PMID 16252257)
- IL2 protein affects the reaction [the compound affects the phosphorylation of MAPK3 protein] (PMID 16252257)

Effects on cell and tissue processes:
- the compound results in increased apoptotic DNA fragmentation, in Granulocyte Precursor Cells, Cell Line, Tumor (PMID 11876963)
- the compound results in increased apoptotic process, in Granulocyte Precursor Cells, Cell Line, Tumor (PMID 11876963)
- [the compound results in increased activity of TRPA1 protein] which affects calcium ion homeostasis, in Ovary, Cell Line (PMID 29198882)
- the compound results in decreased cell cycle, in Granulocyte Precursor Cells, Cell Line, Tumor (PMID 11876963)
- the compound promotes the reaction [Tretinoin results in increased cell differentiation], in Granulocyte Precursor Cells, Cell Line, Tumor (PMID 11876963)
- the compound results in decreased cell population proliferation, in HCT116 Cells (PMID 39241941)
- [the compound results in decreased cell population proliferation] which results in decreased expression of MKI67 protein, in HCT116 Cells (PMID 39241941)

Compound: tributyrin (MeSH C005830)
